OR56A3 (olfactory receptor, family 56, subfamily A, member 3)
Signalling relations curated in SPIKE. Organism: Homo sapiens.

Member of: Olfactory receptors-F56 (family)